GRK1 (G protein-coupled receptor kinase 1)
Homo sapiens, PhosphoSitePlus regulatory sites

Protein type: EC 2.7.11.14; KINASE; Kinase, protein; Protein kinase, AGC; Protein kinase, Ser/Thr (non-receptor)
UniProt: Q15835

Modified sites with a known effect (4):
- S5 phosphorylation: ___MDFGsLETVVAN | function: molecular association, regulation | protein binding: Rhodopsin (induced) | PMID 34262173
- S21 phosphorylation: AFIAARGsFDGSSSQ | function: enzymatic activity, inhibited | note: reaction in vitro | PMID 15946941
- S491 phosphorylation: IQDVGAFsTVKGVAF | function: molecular association, regulation | protein binding: Rhodopsin (induced) | PMID 34262173
- T492 phosphorylation: QDVGAFStVKGVAFD | function: molecular association, regulation | protein binding: Rhodopsin (induced) | PMID 34262173
